Data on one enzyme class from the literature (BRENDA) (part 6 of 7)

Molecular weight:
- 100393 Da (1 * 100393, the enzyme possesses two different oligomeric states, calculated from sequence); Saccharolobus solfataricus [De Felice 2007]
- 100393 Da (2 * 100393, the enzyme possesses two different oligomeric states, calculated from sequence); Saccharolobus solfataricus [De Felice 2007]
- 120000 Da (gel filtration, glycerol gradient centrifugation); Pisum sativum [Phan 2003]
- 128000 Da (gel filtration); Homo sapiens [Tuteja 1995]
- 136000 Da (gel filtration); Pisum sativum [Tuteja 1996]
- 140000 Da (gel filtration, dimeric form); Saccharolobus solfataricus [De Felice 2007]
- 170000 Da (calculated from sequence); Plasmodium falciparum [Shankar 2007]
- 180000 Da (x * 180000, SDS-PAGE); Homo sapiens [Karow 1997a]
- 462000 Da (calculated from sequence); Saccharolobus solfataricus [Brewster 2008]
- 470000 Da (gel filtration); Saccharolobus solfataricus [Carpentieri 2002]
- 54000 Da (1 * 54000 + 1 * 66000, SDS-PAGE); Pisum sativum [Phan 2003]
- 54000 Da (x * 54000, small isoform of RECQ5 helicase, SDS-PAGE); Drosophila melanogaster [Ozsoy 2001]
- 560000 Da (homohexamer); Pisum sativum [Tran 2011]
- 65000 Da (gel filtration, monomeric form); Saccharolobus solfataricus [De Felice 2007]
- 66000 Da (1 * 54000 + 1 * 66000, SDS-PAGE); Pisum sativum [Phan 2003]
- 68000 Da (2 * 68000, SDS-PAGE); Pisum sativum [Tuteja 1996]
- 75000 Da (6 * 75000, 77428, calculated from sequence); Saccharolobus solfataricus [Carpentieri 2002]
- 77428 Da (6 * 77428, calculated from sequence, wild-type enzyme, critical roles for hexamerization and helicase function is demonstated); Saccharolobus solfataricus [Brewster 2008]
- 85000 Da (sedimentation equilibrium ultracentrifugation); Mycobacterium tuberculosis [Curti 2006]
- 87000 Da (x * 87000, recombinant His10-tagged enzyme, SDS-PAGE); Plasmodium falciparum [Suntornthiticharoen 2014]
- 90000 Da (x * 90000, SDS-PAGE); Plasmodium falciparum [Suntornthiticharoen 2006a]
- 93000 Da (single subunit); Pisum sativum [Tran 2011]

pH optimum:
- 6 (assay at); Saccharolobus solfataricus [Richards 2008]
- 6.6-8.4; Saccharomyces cerevisiae [Prakash 2005]
- 7 (assay at); Bos taurus [Turchi 1992]
- 7.4 (activity assay at); Hepacivirus C [Mukovnya 2008]
- 7.5 (assay at); Homo sapiens, Saccharomyces cerevisiae, Geobacillus stearothermophilus, Mycobacterium tuberculosis, Saccharolobus solfataricus [Karow 1997a, Bennett 1998, Toseland 2009, Monroe 2005, Balasingham 2012, Guo 2010, Carpentieri 2002, Pucci 2004]
- 7.6 (assay at); Saccharomyces cerevisiae, Homo sapiens, Saccharolobus solfataricus, Escherichia coli [Nakagawa 2001, Brosh 2002, Miller 2014, Bagchi 2018]
- 7.8 (ATPase assay at); human papillomavirus 11 [Chojnacki 2018]
- 7.9 (assay at); Saccharolobus solfataricus [Liew 2011]
- 8; Pisum sativum [Phan 2003]
- 8 (assay at); Caenorhabditis elegans, Drosophila melanogaster, Pisum sativum, Saccharolobus solfataricus, Sulfurisphaera tokodaii, Arabidopsis thaliana [Hyun 2008, Ozsoy 2001, Ozsoy 2003, Tran 2011, De Felice 2007, Zhang 2008, De Felice 2003, McGeoch 2005, Graham 2011, Schroepfer 2014, Rizvi 2016]
- 8 (helicase and ATPase assays at); Escherichia coli [Windgassen 2016]
- 8.9 (assay at); Thermus thermophilus HB8 [Collins 2003]

pH range:
- 7.5-9 (significant unwinding activity is observed in the broad pH range (pH 7.59.0)); Pisum sativum [Phan 2003]

Temperature optimum:
- 20 °C (assay at); Geobacillus stearothermophilus [Toseland 2009]
- 25 °C (ATPase assay at); Escherichia coli [Windgassen 2016]
- 29 °C (assay at); Escherichia coli [Bagchi 2018]
- 30 °C (assay at); Saccharomyces cerevisiae, Drosophila melanogaster [Nakagawa 2001, Ozsoy 2001, Ozsoy 2003, Monroe 2005]
- 37 °C (ATPase assay at); human papillomavirus 11 [Chojnacki 2018]
- 37 °C (activity assay at); Hepacivirus C [Mukovnya 2008]
- 37 °C (assay at); Caenorhabditis elegans, Mycobacterium tuberculosis, Homo sapiens, Saccharomyces cerevisiae, Bos taurus, Pisum sativum, Arabidopsis thaliana [Hyun 2008, Curti 2006, Karow 1997a, Bennett 1998, Brosh 2002, Turchi 1992, Tran 2011, Balasingham 2012, Schroepfer 2014, Rizvi 2016]
- 37 °C (helicase assay at); Escherichia coli [Windgassen 2016]
- 45 °C (the assay is carried out at either 60°C or 45°C); Saccharolobus solfataricus [Richards 2008]
- 50 °C; Thermus thermophilus HB8 [Collins 2003]
- 60 °C (assay at); Saccharolobus solfataricus [De Felice 2007, Liew 2011, Guo 2010, Carpentieri 2002, Graham 2011]
- 60 °C (the assay is carried out at either 60°C or 45°C); Saccharolobus solfataricus [Richards 2008]
- 65 °C (assay at); Saccharolobus solfataricus [McGeoch 2005]
- 69 °C (assay at); Saccharolobus solfataricus [Miller 2014]
- 70 °C (assay at); Saccharolobus solfataricus [De Felice 2003, Pucci 2004]

Temperature range:
- 20-37 °C (similar active at 20°C, 30°C and 37°C); Caenorhabditis elegans [Hyun 2008]
- 30-60 °C (30°C: about 65% of maximal activity, 60°C: about 75% of maximal activity); Thermus thermophilus HB8 [Collins 2003]

pI:
- 8 (calculated from sequence); Plasmodium falciparum [Shankar 2007]

Thermal stability:
- 56 °C (1 min, inactivated); Pisum sativum [Tuteja 1996]
- 56 °C (1 min, loss of activity); Pisum sativum [Phan 2003]
- 65 °C (the enzyme is inactive after 10 min at 65°C); Homo sapiens [Karow 1997b]

Stability:
- enzyme activity is destroyed if trypsin is included in the reaction; Homo sapiens [Tuteja 1995]
- trypsin destroys activity; Pisum sativum [Tuteja 1996]

Storage:
- -70°C, loses 25% of its activity following storage for 6 months; Plasmodium falciparum [Suntornthiticharoen 2006a]
- -70°C, purified enzyme, 6 months, 25% loss of activity; Plasmodium falciparum [Suntornthiticharoen 2006b]
- 4°C, DNA helicase VI loses 90% of its activity in 24 h; Homo sapiens [Tuteja 1995]
- 4°C, inactivation after prolonged storage; Pisum sativum [Tuteja 1996]

Crystal structure:
- 1.8 A resolution crystal structure of the catalytic core of Escherichia coli RecQ in its unbound form and a 2.5 A resolution structure of the core bound to ATPgammaS; Escherichia coli [Bernstein 2003]
- 2.8 A crystal structure of the N-terminal domain (residues 1-268), sitting drop vapor diffusion technique at room temperature; Saccharolobus solfataricus [Liu 2008]
- 4.35 A crystal structure of the near-full-length enzyme; Saccharolobus solfataricus [Brewster 2008]
- 4.35 A crystal structure of the near-full-length enzyme. The structure shows an elongated fold, with 5 subdomains that are organized into 2 large N- and C-terminal domains; Saccharolobus solfataricus [Brewster 2008]
- 4.35 A crystal structure of the near-full-length ssoMCM. The structure shows an elongated fold, with 5 subdomains that are organized into two large N- and C-terminal domains; Saccharolobus solfataricus [Brewster 2008]
- crystal structure analysis of the helicase domain from the SF1A DNA helicase PcrA bound to partial-duplex DNA, PDB ID 3PJR; Geobacillus stearothermophilus [Bhattacharyya 2014]
- crystal structure analysis of the helicase domain from the SF2A DNA helicase BLM bound to partial-duplex DNA, PDB ID 4O3M, and structure PDB ID 4CGZ; Homo sapiens [Bhattacharyya 2014]
- crystal structure analysis, PDB ID 2IS1; Escherichia coli [Bhattacharyya 2014]
- crystal structure analysis, PDB ID 2P6R; Archaeoglobus fulgidus [Bhattacharyya 2014]
- crystal structure analysis, PDB ID 2WWY; Homo sapiens [Bhattacharyya 2014]
- crystal structure analysis, PDB ID 3U44; Bacillus subtilis [Bhattacharyya 2014]
- crystals are grown from hanging-drops; Saccharolobus solfataricus [Richards 2008]
- hanging drop method at pH 7.6, crystal structure of a nearly full-length MCM hexamer that is helicase-active and thus has all features essential for unwinding DNA. The structure is a chimera of Sulfolobus solfataricus N-terminal domain and Pyrococcus furiosus ATPase domain. The chimera protein construct consists of SsoMCMN, (SsoMCM aa 1269) fused to PfMCMAAA (PfMCM aa 257361/729966 = aa 257966 with its intein, aa 362728, removed); Saccharolobus solfataricus [Miller 2014]
- hanging drop vapor diffusion technique, high-resolution crystal structures of the enzyme in two apo-states and two nucleotide bound forms, at resolutions of 2.02.7 A; Pyrococcus furiosus [Oyama 2009]
- hanging-drop vapour diffusion at room temperature; Thermotoga maritima [Singleton 2001]
- purified RECQ1T1 protein is crystallized in the presence of ATP-gammaS and oligonucleotides by vapor diffusion from sitting drops equilibrated against 0.2 M sodium bromide, 20% PEG 3350, 10% ethylene glycol, 0.1 M bis-Tris propane (pH 7.5). Crystal structure of a truncated form (RECQ1(T1)) of the human RECQ1 protein with MgADP2-; Homo sapiens [Pike 2009]

Cloning:
- a construct (RECQ1(T1)) encompassing amino acids 49616 (of 649) of RECQ1, followed by a C-terminal tag of 22 aa is produced in Escherichia coli; Homo sapiens [Pike 2009]
- a recombinant Sgs1 fragment (amino acids 4001268 of the 1447-amino acid full-length protein) is overexpressed in yeast; Saccharomyces cerevisiae [Bennett 1998]
- DNA and amino acid sequence determination, recombinant expression of C-terminally His10-tagged PfRecQ1 in Escherichia coli; Plasmodium falciparum [Suntornthiticharoen 2014]
- expressed in Escherichia coli; Mycobacterium tuberculosis [Balasingham 2012]
- expressed in Escherichia coli BL21 Codon Plus cells; Plasmodium falciparum [Chauhan 2017]
- expressed in Escherichia coli BL21AI cells; Caenorhabditis elegans [Jung 2014]
- expressed in Escherichia coli in soluble form; Saccharolobus solfataricus [De Felice 2007]
- expressed in Escherichia coli, strains XL-1 Blue, Rosetta (DE3), M15 (pREP4), vector pET-21-2c, kinetics of NS3 protein accumulation upon its expression in Escherichia coli at 25°C for 1-5 h shown; Hepacivirus C [Mukovnya 2008]
- expressed in HEK-293T and HeLa S3 cells; Homo sapiens [Takata 2013]
- expressed in Saccharomyces cerevisiae strain JEL1; Homo sapiens [Karow 1997b]
- expressed in Sf9 insect cells; Drosophila melanogaster [Capp 2009]
- expression in Escherichia coli; Saccharolobus solfataricus, Sulfolobus acidocaldarius [De Felice 2007, Liew 2011, Carpentieri 2002, Constantinesco 2004]
- expression in Escherichia coli, wild-type and site-directed mutants; Saccharolobus solfataricus [Richards 2008]
- gene MCM3, DNA and amino acid sequence determination and analysis, sequence comparisons, recombinant expression of His-tagged MCM3 protein in Escherichia coli strain BL21(DE3); Arabidopsis thaliana [Rizvi 2016]
- gene priA, recombinant expression of His-tagged wild-type and mutant PriA enzymes in Escherichia coli strain Rosetta2, recombinant expression of His-tagged PriA incorporated with 4-benzoyl-L-phenylalanine (Bpa) in Escherichia coli strain BL21(DE3); Escherichia coli [Windgassen 2016]
- histidine-tagged form of the protein is expressed; Mycobacterium tuberculosis [Curti 2006]
- overexpression of an oligohistidine-tagged version of the BLM gene product in Saccharomyces cerevisiae; Homo sapiens [Karow 1997a]
- PcrA protein is overexpressed with a His6 fusion at its amino-terminal end; Bacillus anthracis [Naqvi 2003]
- recombinant expression of His-tagged Hel112 in Escherichia coli strain Rosetta; Saccharolobus solfataricus [De Falco 2018]
- recombinant expression of His-tagged wild-type and mutant enzymes in Escherichia coli strain ER2566; Arabidopsis thaliana [Schroepfer 2014]
- recombinant expression of MBP-tagged helicase E1 (HPV 11 EE-E1) in High Five insect cells using the baculovirus expression system, recombinant expression of MBP-tagged enzyme and of GST-tagged in Escherichia coli; human papillomavirus 11 [Chojnacki 2018]
- the carboxyl-terminal His6 epitope is attached to the MPH1-coding sequence and the tagged gene is placed under the galactose inducible GAL1 promoter in the vector pYES; Saccharomyces cerevisiae [Prakash 2005]

Purification:
- a construct (RECQ1(T1)) encompassing amino acids 49616 (of 649) of RECQ1, followed by a C-terminal tag of 22 aa is produced in Escherichia coli and purified to more than 95% homogeneity; Homo sapiens [Pike 2009]
- ammonium sulfate precipitation, Resource Q column chromatography, HiTrap heparin column chromatography Mono S column chromatography and single-stranded DNA column chromatography; Plasmodium falciparum [Suntornthiticharoen 2006b]
- enzyme recombinantly expressed in Escherichia coli; Drosophila melanogaster [Ozsoy 2001]
- gel filtration, recombinant protein; Hepacivirus C [Mukovnya 2008]
- glutathione-Sepharose column chromatography; Drosophila melanogaster [Capp 2009]
- Ni-NTA column chromatography; Plasmodium falciparum [Chauhan 2017]
- Ni2+-NTA-agarose column chromatography; Caenorhabditis elegans [Jung 2014]
- nickel chelate affinity column chromatography, and Superdex 200 gel filtration; Homo sapiens [Karow 1997b]
- recombinant; Homo sapiens, Saccharomyces cerevisiae [Karow 1997a, Monroe 2005]
- recombinant His-tagged Hel112 from Escherichia coli strain Rosetta by heat treatment at 80°C for 20 min, nickel affinity chromatography, dialysis, heparin affinity chromatography, and ultrafiltration; Saccharolobus solfataricus [De Falco 2018]
- recombinant His-tagged MCM3 protein from Escherichia coli strain BL21(DE3) by nickel affinity chromatography and gel filtration; Arabidopsis thaliana [Rizvi 2016]
- recombinant His-tagged wild-type and mutant enzymes from Escherichia coli strain ER2566 by nickel affinity chromatography; Arabidopsis thaliana [Schroepfer 2014]
- recombinant His-tagged wild-type and mutant PriA enzymes from Escherichia coli strain Rosetta2 by nickel affinity and ion exchange chromatography, gel filtration, and dialysis, recombinant His-tagged PriA incorporated with 4-benzoyl-L-phenylalanine (Bpa) from Escherichia coli strain BL21(DE3) by nickel affinity and ion exchange chromatography, and dialysis; Escherichia coli [Windgassen 2016]
- recombinant histidine-tagged form of the protein; Mycobacterium tuberculosis [Curti 2006]
- recombinant HPV 11 EE-E1 from High Five insect cells by anion exchange chromatography, immunoaffinity chromatography on an anti-EE monoclonal antibody-protein A resin, and ultrafiltration. Recombinant MBP-tagged enzyme from Escherichia coli by amylose affinity chromatography. Recombinant GST-tagged enzyme from Escherichia coli by glutathione affinity chromatography; human papillomavirus 11 [Chojnacki 2018]
- recombinant Sgs1 fragment (amino acids 4001268 of the 1447-amino acid full-length protein); Saccharomyces cerevisiae [Bennett 1998]

Application:
- medicine (UvrD helicase is a potential drug targets for chemotherapy of malaria. As Plasmodium falciparum contains only one homologue of UvrD helicase and human lacks this helicase, detailed studies including cloning and characterization of UvrD helicase of malaria parasite may be helpful in identifying a compound that has no effect on the cellular machinery of the host and consequently could be used as the potential drug for the treatment of malaria); Plasmodium falciparum [Shankar 2007]

Enzyme: EC 5.6.2.4: DNA 3'-5' helicase.
Names used:
- 3' to 5' DNA helicase; Saccharomyces cerevisiae, Arabidopsis thaliana [Prakash 2005, Rizvi 2016]
- 3' to 5' helicase; Drosophila melanogaster [Capp 2009]
- 3'-5' DNA helicase; Plasmodium falciparum [Suntornthiticharoen 2006a]
- 3'-5' PfDH; Plasmodium falciparum [Suntornthiticharoen 2006a]
- 3`-5` DNA helicase; Homo sapiens [Takata 2013]
- AddA; Bacillus subtilis [Bhattacharyya 2014]
- AtMCM3; Arabidopsis thaliana [Rizvi 2016]
- ATP-dependent DNA helicase; Mycobacterium tuberculosis [Thakur 2016]
- ATP-dependent DNA helicase Hel308; Saccharolobus solfataricus [Richards 2008]
- ATP-dependent DNA helicase Q1; Homo sapiens [Bhattacharyya 2014]
- ATP-dependent DNA helicase Q4; Homo sapiens, Mus musculus [Ng 2015]
- ATP-dependent helicase/nuclease subunit A; Bacillus subtilis [Bhattacharyya 2014]
- BcMCM; Bacillus cereus [Samuels 2009]
- BLM; Homo sapiens [Karow 1997a, Bhattacharyya 2014, Karow 1997b]
- BLM helicase; Caenorhabditis elegans [Jung 2014]
- BLM protein; Homo sapiens [Karow 1997a]
- Bloom syndrome protein; Homo sapiens [Bhattacharyya 2014]
- Cdc45, Mcm2-7, GINS helicase; Saccharomyces cerevisiae [Georgescu 2017]
- CeWRN-1; Caenorhabditis elegans [Hyun 2008]
- CMG helicase; Saccharomyces cerevisiae [Georgescu 2017]
- DHA; Plasmodium falciparum [Suntornthiticharoen 2006b]
- DmRECQ5; Drosophila melanogaster [Ozsoy 2003]
- DNA helicase; Plasmodium falciparum [Li 2019]
- DNA helicase 120; Pisum sativum [Phan 2003]
- DNA helicase E; Bos taurus [Turchi 1992]
- DNA helicase E1; human papillomavirus 11 [Chojnacki 2018]
- DNA helicase II; Escherichia coli [Bhattacharyya 2014]
- DNA helicase RECQL5beta; Mus musculus [Ohhata 2001]
- DNA helicase VI; Homo sapiens [Tuteja 1995]
- DNA helicase XPB; Mycobacterium tuberculosis [Balasingham 2012]
- DNA replication licensing factor MCM3 (UniProt); Arabidopsis thaliana [Rizvi 2016]
- DNA-stimulated ATPase; Mycobacterium tuberculosis [Thakur 2016]
- E1; human papillomavirus 11 [Chojnacki 2018]
- E1 helicase; human papillomavirus 11 [Dixon 2000]
- HDH IV; Homo sapiens [Tuteja 1995]
- Hel E; Bos taurus [Turchi 1992]
- Hel112; Saccharolobus solfataricus [De Felice 2007, De Falco 2018]
- Hel308; Saccharolobus solfataricus, Archaeoglobus fulgidus [Richards 2008, Bhattacharyya 2014]
- helicase 3; Plasmodium falciparum [Chauhan 2017]
- helicase II; Escherichia coli [Matson 1986]
- helicase PcrA; Geobacillus stearothermophilus [Toseland 2009]
- helicase UvrD; Thermus thermophilus HB8 [Collins 2003]
- HELQ; Homo sapiens [Takata 2013]
- HerA; Sulfurisphaera tokodaii, Sulfolobus acidocaldarius [Zhang 2008, Constantinesco 2004]
- HerA bipolar helicase; Sulfolobus acidocaldarius [Quaiser 2008]
- HerA helicase; Saccharolobus solfataricus [Blackwood 2012]
- HIM-6; Caenorhabditis elegans [Jung 2014]
- Hjm/Hel308A DNA helicase; Sulfurisphaera tokodaii [Li 2008]
- Hmi1p; Saccharomyces cerevisiae [Monroe 2005]
- Holliday junction helicase; Sulfurisphaera tokodaii [Hong 2012]
- HPV 11 EE-E1; human papillomavirus 11 [Chojnacki 2018]
- HPV E1; human papillomavirus 11 [Chojnacki 2018]
- HPV type 11; human papillomavirus 11 [Chojnacki 2018]
- Hrq1; Saccharomyces cerevisiae [Nickens 2018]
- human papillomavirus DNA helicase; human papillomavirus 11 [Chojnacki 2018]
- MCM complex; Saccharolobus solfataricus [McGeoch 2005]
- MCM helicase; Methanothermobacter thermautotrophicus, Saccharolobus solfataricus [Sakakibara 2009, Liew 2011, Graham 2011, Miller 2014]
- MCM protein; Methanothermobacter thermautotrophicus, Saccharolobus solfataricus [Sakakibara 2009, Carpentieri 2002, Liu 2008, Brewster 2008]
- MCM-like DNA helicase; Methanothermobacter thermautotrophicus, Saccharolobus solfataricus [Pucci 2004]
- MCM2-7; Arabidopsis thaliana [Rizvi 2016]
- MCM3; Arabidopsis thaliana [Rizvi 2016]
- MCM6 DNA helicase; Pisum sativum [Dang 2011, Tran 2011]
- MER3 helicase; Saccharomyces cerevisiae [Nakagawa 2001]
- MER3 protein; Saccharomyces cerevisiae [Nakagawa 2001]
- mini-chromosome maintenance complex; Saccharolobus solfataricus [Moreau 2007, McGeoch 2005, Barry 2007]
- mini-chromosome maintenance protein; Saccharolobus solfataricus [Brewster 2010, Carpentieri 2002, Liu 2008]
- mini-chromosome maintenance-like DNA helicase; Methanothermobacter thermautotrophicus, Saccharolobus solfataricus [Pucci 2004]
- minichromosome maintenance helicase; Saccharolobus solfataricus [Graham 2011]
- minichromosome maintenance protein; Saccharolobus solfataricus [Rothenberg 2007, Brewster 2008]
- minichromosome maintenance protein helicase; Saccharolobus solfataricus [Liew 2011]
- MPH1; Saccharomyces cerevisiae [Prakash 2005]
- Mtb XPB; Mycobacterium tuberculosis [Balasingham 2012]
- MtUvrB; Mycobacterium tuberculosis [Thakur 2016]
- non structural protein 3 (ambiguous); Hepacivirus C [Mukovnya 2008]
- ORF735 protein; Saccharolobus solfataricus [Guo 2010]
- PcrA; Bacillus anthracis, Geobacillus stearothermophilus [Naqvi 2003, Bhattacharyya 2014]
- PcrA helicase; Bacillus anthracis, Streptococcus pneumoniae, Geobacillus stearothermophilus [Naqvi 2003, Ruiz-Maso 2006, Toseland 2009]
- PcrASpn; Streptococcus pneumoniae [Ruiz-Maso 2006]
- PDH120; Pisum sativum [Phan 2003]
- PfDH A; Plasmodium falciparum [Suntornthiticharoen 2006a]
- PfRecQ1; Plasmodium falciparum [Suntornthiticharoen 2014]
- PfuHjm; Pyrococcus furiosus [Oyama 2009]
- PriA; Escherichia coli [Windgassen 2016]
- PriA DNA helicase; Escherichia coli [Windgassen 2016]
- protein NS3 (ambiguous); Hepacivirus C [Mukovnya 2008]
- PSH3; Plasmodium falciparum [Chauhan 2017]
- PVE1 helicase; human papillomavirus 11 [Chojnacki 2018]
- RecG; Thermotoga maritima [Singleton 2001]
- REcQ; Escherichia coli [Bernstein 2003, Bagchi 2018]
- RecQ DNA helicase; Plasmodium falciparum, Escherichia coli [Suntornthiticharoen 2014, Bagchi 2018]
- RecQ helicase; Arabidopsis thaliana, Escherichia coli, Homo sapiens [Bagherieh-Najjar 2003, Schroepfer 2014, Bagchi 2018, Bokhari 2019]
- RecQ-like DNA helicase; Saccharolobus solfataricus [De Falco 2018]
- RecQ1; Homo sapiens, Plasmodium falciparum [Bhattacharyya 2014, Li 2019]
- RecQ4; Homo sapiens, Mus musculus, Drosophila melanogaster [Ng 2015, Capp 2009]
- RECQ4A; Arabidopsis thaliana [Schroepfer 2014]
- RECQ5; Drosophila melanogaster [Ozsoy 2001, Ozsoy 2003]
- RECQ5 helicase (small isoform); Drosophila melanogaster [Ozsoy 2001]
- RECQL4; Homo sapiens, Mus musculus [Ng 2015]

References:
[Singleton 2001] Singleton, M.R.; Scaife, S.; Raven, N.D.; Wigley, D.B. Crystallization and preliminary X-ray analysis of RecG, a replication-fork reversal helicase from Thermotoga maritima complexed with a three-way DNA junction (2001), Acta Crystallogr. Sect. D, 57, 1695-1696.
[Hyun 2008] Hyun, M.; Bohr, V.A.; Ahn B. Biochemical characterization of the WRN-1 RecQ helicase of Caenorhabditis elegans (2008), Biochemistry, 47, 7583-7593.
[Bernstein 2003] Bernstein, D.A.; Zittel, M.C.; Keck, J.L. High-resolution structure of the E.coli RecQ helicase catalytic core (2003), EMBO J., 22, 4910-4921.
[Tuteja 1996] Tuteja, N.; Phan, T.N.; Tewari, K.K. Purification and characterization of a DNA helicase from pea chloroplast that translocates in the 3'-to-5' direction (1996), Eur. J. Biochem., 238, 54-63.
[Phan 2003] Phan, T.N.; Ehtesham, N.Z.; Tuteja, R.; Tuteja, N. A novel nuclear DNA helicase with high specific activity from Pisum sativum catalytically translocates in the 3'->5' direction (2003), Eur. J. Biochem., 270, 1735-1745.
[Collins 2003] Collins, R.; McCarthy, T.V. Purification and characterization of Thermus thermophilus UvrD (2003), Extremophiles, 7, 35-41.
[Ohhata 2001] Ohhata, T.; Araki, R.; Fukumura, R.; Kuroiwa, A.; Matsuda, Y.; Abe, M. Cloning, genomic structure and chromosomal localization of the gene encoding mouse DNA helicase RECQL5beta (2001), Gene, 280, 59-66.
[Shankar 2007] Shankar, J.; Tuteja, R. UvrD helicase of Plasmodium falciparum (2007), Gene, 410, 223-233.
[Naqvi 2003] Naqvi, A.; Tinsley, E.; Khan, S.A. Purification and characterization of the PcrA helicase of Bacillus anthracis (2003), J. Bacteriol., 185, 6633-6639.
[Ruiz-Maso 2006] Ruiz-Maso, J.A.; Anand, S.P.; Espinosa, M.; Khan, S.A.; del Solar, G. Genetic and biochemical characterization of the Streptococcus pneumoniae PcrA helicase and its role in plasmid rolling circle replication (2006), J. Bacteriol., 188, 7416-7425.
[Curti 2006] Curti, E.; Smerdon, S.J.; Davis, E.O. Characterization of the helicase activity and substrate specificity of Mycobacterium tuberculosis UvrD (2006), J. Bacteriol., 189, 1542-1555.
[Matson 1986] Matson, S.W. Escherichia coli helicase II (urvD gene product) translocates unidirectionally in a 3' to 5' direction (1986), J. Biol. Chem., 261, 10169-10175.
[Karow 1997a] Karow, J.K.; Chakraverty, R.K. Hickson, I.D.: The Bloom's syndrome gene product is a 3'-5' DNA helicase (1997), J. Biol. Chem., 272, 30611-30604.
[Bennett 1998] Bennett, R.J.; Sharp, J.A.; Wang, J.C. Purification and characterization of the Sgs1 DNA helicase activity of Saccharomyces cerevisiae (1998), J. Biol. Chem., 273, 9644-9650.
[Nakagawa 2001] Nakagawa, T.; Flores-Rozas, H.; Kolodner, R.D. The MER3 helicase involved in meiotic crossing over is stimulated by single-stranded DNA-binding proteins and unwinds DNA in the 3' to 5' direction. (2001), J. Biol. Chem., 276, 31487-31493.
[Brosh 2002] Brosh, R.M. Jr.; Waheed, J.; Sommers, J.A. Biochemical characterization of the DNA substrate specificity of Werner syndrome helicase (2002), J. Biol. Chem., 277, 23236-23245.
[Prakash 2005] Prakash, R.; Krejci, L.; van Komen, S.; Schürer, A.K.; Kramer, W.; Sung, P. Saccharomyces cerevisiae MPH1 gene, required for homologous recombination-mediated mutation avoidance, encodes a 3' to 5' DNA helicase (2005), J. Biol. Chem., 280, 7854-7860.
[Richards 2008] Richards, J.D.; Johnson, K.A.; Liu, H.; McRobbie, A.M.; McMahon, S.; Oke, M.; Carter, L.; Naismith, J.H.; White, M.F. Structure of the DNA repair helicase Hel308 reveals DNA binding and autoinhibitory domains (2008), J. Biol. Chem., 283, 5118-5126.
[Toseland 2009] Toseland, C.P.; Martinez-Senac, M.M.; Slatter, A.F.; Webb, M.R. The ATPase cycle of PcrA helicase and its coupling to translocation on DNA (2009), J. Mol. Biol., 392, 1020-1032.
[Sakakibara 2009] Sakakibara, N.; Kelman, L.M.; Kelman, Z. Unwinding the structure and function of the archaeal MCM helicase (2009), Mol. Microbiol., 72, 286-296.
[Turchi 1992] Turchi, J.J.; Murante, R.S.; Bambara, R.A. DNA substrate specificity of DNA helicase E from calf thymus (1992), Nucleic Acids Res., 20, 6075-6080.
[Tuteja 1995] Tuteja, N.; Ochem, A.; Taneja, P.; Tuteja, R.; Skopac, D.; Falaschi, A. Purification and properties of human DNA helicase VI (1995), Nucleic Acids Res., 23, 2457-2463.
[Ozsoy 2001] Ozsoy, A.Z.; Sekelsky, J.J.; Matson, S.W. Biochemical characterization of the small isoform of Drosophila melanogaster RECQ5 helicase (2001), Nucleic Acids Res., 29, 2986-2993.
[Ozsoy 2003] Ozsoy, A.Z.; Ragonese, H.M.; Matson. S.W. Analysis of helicase activity and substrate specificity of Drosophila RECQ5 (2003), Nucleic Acids Res., 31, 1554-1564.
[Samuels 2009] Samuels, M.; Gulati, G.; Shin, J.H.; Opara, R.; McSweeney, E.; Sekedat, M.; Long, S.; Kelman, Z.; Jeruzalmi, D. A biochemically active MCM-like helicase in Bacillus cereus (2009), Nucleic Acids Res., 37, 4441-4452.
[Suntornthiticharoen 2006a] Suntornthiticharoen, P.; Petmitr, S.; Chavalitshewinkoon-Petmitr, P. Purification and characterization of a novel 3'-5' DNA helicase from Plasmodium falciparum and its sensitivity to anthracycline antibiotics (2006), Parasitology, 133, 389-398.
[Bagherieh-Najjar 2003] Bagherieh-Najjar, M.B.; de Vries, O.M.; Kroon, J.T.; Wright, E.L.; Elborough, K.M.; Hille, J.; Dijkwel, P.P. Arabidopsis RecQsim, a plant-specific member of the RecQ helicase family, can suppress the MMS hypersensitivity of the yeast sgs1 mutant (2003), Plant Mol. Biol., 52, 273-284.
[Pike 2009] Pike, A.C.; Shrestha, B.; Popuri, V.; Burgess-Brown, N.; Muzzolini, L.M.; Costantini, S.; Vindigni, A.; Gileadi, O. Structure of the human RECQ1 helicase reveals a putative strand-separation pin (2009), Proc. Natl. Acad. Sci. USA, 106, 1039-1044.
[Dixon 2000] Dixon, E.P.; Pahel, G.L.; Rocque, W.J.; Barnes, J.A.; Lobe, D.C.; Hanlon, M.H.; Alexander, K.A.; Chao, S.F.; Lindley, K.; Phelps, W.C. The E1 helicase of human papillomavirus type 11 binds to the origin of replication with low sequence specificity (2000), Virology, 270, 345-357.
[Monroe 2005] Monroe, D.S. Jr.; Leitzel, A.K.; Klein, H.L.; Matson, S.W. Biochemical and genetic characterization of Hmi1p, a yeast DNA helicase involved in the maintenance of mitochondrial DNA (2005), Yeast, 22, 1269-1286.
[Mukovnya 2008] Mukovnya, A.V.; Tunitskaya, V.L.; Khandazhinskaya, A.L.; Golubeva, N.A.; Zakirova, N.F.; Ivanov, A.V.; Kukhanova, M.K.; Kochetkov, S.N. Hepatitis C virus helicase/NTPase: an efficient expression system and new inhibitors (2008), Biochemistry (Moscow), 73, 660-668.
[Quaiser 2008] Quaiser, A.; Constantinesco, F.; White, M.; Forterre, P.; Elie, C. The Mre11 protein interacts with both Rad50 and the HerA bipolar helicase and is recruited to DNA following gamma irradiation in the archaeon Sulfolobus acidocaldarius (2008), BMC Mol. Biol., 9, 25.
[Dang 2011] Dang, H.Q.; Tran, N.Q.; Tuteja, R.; Tuteja, N. Promoter of a salinity and cold stress-induced MCM6 DNA helicase from pea (2011), Plant Signal. Behav., 6, 1006-1008.
[Tran 2011] Tran, N.Q.; Pham, X.H.; Tuteja, R.; Tuteja, N. Inhibition of unwinding and ATPase activities of pea MCM6 DNA helicase by actinomycin and nogalamycin (2011), Plant Signal. Behav., 6, 327-329.
[Balasingham 2012] Balasingham, S.; Zegeye, D.; Homberset, H.; Rossi, M.; Laerdahl, J.; Bohr, V.; Tonjum, T. Enzymatic activities and DNA substrate specificity of Mycobacterium tuberculosis DNA helicase XPB (2012), PLoS ONE, 7, e36960.
[De Felice 2007] De Felice, M.; Aria, V.; Esposito, L.; De Falco, M.; Pucci, B.; Rossi, M.; Pisani, F.M. A novel DNA helicase with strand-annealing activity from the crenarchaeon Sulfolobus solfataricus (2007), Biochem. J., 408, 87-95.
[Liew 2011] Liew, L.P.; Bell, S.D. The interplay of DNA binding, ATP hydrolysis and helicase activities of the archaeal MCM helicase (2011), Biochem. J., 436, 409-414.
[Brewster 2010] Brewster, A.S.; Slaymaker, I.M.; Afif. S.A.; Chen, X.S. Mutational analysis of an archaeal minichromosome maintenance protein exterior hairpin reveals critical residues for helicase activity and DNA binding (2010), BMC Mol. Biol., 11, 62.
[Oyama 2009] Oyama, T.; Oka, H.; Mayanagi, K.; Shirai, T.; Matoba, K.; Fujikane, R.; Ishino, Y.; Morikawa, K. Atomic structures and functional implications of the archaeal RecQ-like helicase Hjm (2009), BMC Struct. Biol., 9, 2.
[Hong 2012] Hong, Y.; Chu, M.; Li, Y.; Ni, J.; Sheng, D.; Hou, G.; She, Q.; Shen, Y. Dissection of the functional domains of an archaeal Holliday junction helicase (2012), DNA Repair, 11, 102-111.
[Zhang 2008] Zhang, S.; Wei, T.; Hou, G.; Zhang, C.; Liang, P.; Ni, J.; Sheng, D.; Shen, Y. Archaeal DNA helicase HerA interacts with Mre11 homologue and unwinds blunt-ended double-stranded DNA and recombination intermediates (2008), DNA Repair, 7, 380-391.
[Li 2008] Li, Z.; Lu, S.; Hou, G.; Ma, X.; Sheng, D.; Ni, J.; Shen, Y. Hjm/Hel308A DNA helicase from Sulfolobus tokodaii promotes replication fork regression and interacts with Hjc endonuclease in vitro (2008), J. Bacteriol., 190, 3006-3017.
[Guo 2010] Guo, X.; Huang, L. A superfamily 3 DNA helicase encoded by plasmid pSSVi from the hyperthermophilic archaeon Sulfolobus solfataricus unwinds DNA as a higher-order oligomer and interacts with host primase (2010), J. Bacteriol., 192, 1853-1864.
[Carpentieri 2002] Carpentieri, F.; de Felice, M.; de Falco, M.; Rossi, M.; Pisani, F.M. Physical and functional interaction between the mini-chromosome maintenance-like DNA helicase and the single-stranded DNA binding protein from the crenarchaeon Sulfolobus solfataricus (2002), J. Biol. Chem., 277, 12118-12127.
[De Felice 2003] De Felice, M.; Esposito, L.; Pucci, B.; Carpentieri, F.; De Falco, M.; Rossi, M.; Pisani, F.M. Biochemical characterization of a CDC6-like protein from the crenarchaeon Sulfolobus solfataricus (2003), J. Biol. Chem., 278, 46424-46431.
[Pucci 2004] Pucci, B.; De Felice, M.; Rossi, M.; Onesti, S.; Pisani, F.M. Amino acids of the Sulfolobus solfataricus mini-chromosome maintenance-like DNA helicase involved in DNA binding/remodeling (2004), J. Biol. Chem., 279, 49222-49228.
[Rothenberg 2007] Rothenberg, E.; Trakselis, M.A.; Bell, S.D.; Ha, T. MCM forked substrate specificity involves dynamic interaction with the 5'-tail (2007), J. Biol. Chem., 282, 34229-34234.
[Moreau 2007] Moreau, M.J.; McGeoch, A.T.; Lowe, A.R.; Itzhaki, L.S.; Bell, S.D. ATPase site architecture and helicase mechanism of an archaeal MCM (2007), Mol. Cell., 28, 304-314.
[McGeoch 2005] McGeoch, A.T.; Trakselis, M.A.; Laskey, R.A.; Bell, S.D. Organization of the archaeal MCM complex on DNA and implications for the helicase mechanism (2005), Nat. Struct. Mol. Biol., 12, 756-762.
[Constantinesco 2004] Constantinesco, F.; Forterre, P.; Koonin, E.V.; Aravind, L.; Elie, C. A bipolar DNA helicase gene, herA, clusters with rad50, mre11 and nurA genes in thermophilic archaea (2004), Nucleic Acids Res., 32, 1439-1447.
[Barry 2007] Barry, E.R.; McGeoch, A.T.; Kelman, Z.; Bell, S.D. Archaeal MCM has separable processivity, substrate choice and helicase domains (2007), Nucleic Acids Res., 35, 988-998.
[Liu 2008] Liu, W.; Pucci, B.; Rossi, M.; Pisani, F.M.; Ladenstein, R. Structural analysis of the Sulfolobus solfataricus MCM protein N-terminal domain (2008), Nucleic Acids Res., 36, 3235-3243.
[Graham 2011] Graham, B.W.; Schauer, G.D.; Leuba, S.H.; Trakselis, M.A. Steric exclusion and wrapping of the excluded DNA strand occurs along discrete external binding paths during MCM helicase unwinding (2011), Nucleic Acids Res., 39, 6585-6595.
[Blackwood 2012] Blackwood, J.K.; Rzechorzek, N.J.; Abrams, A.S.; Maman, J.D.; Pellegrini, L.; Robinson, N.P. Structural and functional insights into DNA-end processing by the archaeal HerA helicase-NurA nuclease complex (2012), Nucleic Acids Res., 40, 3183-3196.
[Brewster 2008] Brewster, A.S.; Wang, G.; Yu, X.; Greenleaf, W.B.; Carazo, J.M.; Tjajadi, M.; Klein, M.G.; Chen, X.S. Crystal structure of a near-full-length archaeal MCM: functional insights for an AAA+ hexameric helicase (2008), Proc. Natl. Acad. Sci. USA, 105, 20191-20196.
[Miller 2014] Miller, J.M.; Arachea, B.T.; Epling, L.B.; Enemark, E.J. Analysis of the crystal structure of an active MCM hexamer (2014), Elife, 3, e03433.
[Suntornthiticharoen 2014] Suntornthiticharoen, P.; Srila, W.; Chavalitshewinkoon-Petmitr, P.; Limudomporn, P.; Yamabhai, M. Characterization of recombinant malarial RecQ DNA helicase (2014), Mol. Biochem. Parasitol., 196, 41-44.
[Schroepfer 2014] Schroepfer, S.; Kobbe, D.; Hartung, F.; Knoll, A.; Puchta, H. Defining the roles of the N-terminal region and the helicase activity of RECQ4A in DNA repair and homologous recombination in Arabidopsis (2014), Nucleic Acids Res., 42, 1684-1697.
[Bhattacharyya 2014] Bhattacharyya, B.; Keck, J.L. Grip it and rip it: structural mechanisms of DNA helicase substrate binding and unwinding (2014), Protein Sci., 23, 1498-1507.
[Thakur 2016] Thakur, M.; Kumar, M.B.; Muniyappa, K. Mycobacterium tuberculosis UvrB is a robust DNA-stimulated ATPase that also possesses structure-specific ATP-dependent DNA helicase activity (2016), Biochemistry, 55, 5865-5883 .
[De Falco 2018] De Falco, M.; Massa, F.; Rossi, M.; De Felice, M. The Sulfolobus solfataricus RecQ-like DNA helicase Hel112 inhibits the NurA/HerA complex exonuclease activity (2018), Extremophiles, 22, 581-589 .
[Nickens 2018] Nickens, D.G.; Rogers, C.M.; Bochman, M.L. The Saccharomyces cerevisiae Hrq1 and Pif1 DNA helicases synergistically modulate telomerase activity in vitro (2018), J. Biol. Chem., 293, 14481-14496 .
[Windgassen 2016] Windgassen, T.A.; Keck, J.L. An aromatic-rich loop couples DNA binding and ATP hydrolysis in the PriA DNA helicase (2016), Nucleic Acids Res., 44, 9745-9757 .
[Chojnacki 2018] Chojnacki, M.; Melendy, T. The human papillomavirus DNA helicase E1 binds, stimulates, and confers processivity to cellular DNA polymerase epsilon (2018), Nucleic Acids Res., 46, 229-241 .
[Bagchi 2018] Bagchi, D.; Manosas, M.; Zhang, W.; Manthei, K.A.; Hodeib, S.; Ducos, B.; Keck, J.L.; Croquette, V. Single molecule kinetics uncover roles for E. coli RecQ DNA helicase domains and interaction with SSB (2018), Nucleic Acids Res., 46, 8500-8515 .
[Ng 2015] Ng, A.J.; Walia, M.K.; Smeets, M.F.; Mutsaers, A.J.; Sims, N.A.; Purton, L.E.; Walsh, N.C.; Martin, T.J.; Walkley, C.R. The DNA helicase recql4 is required for normal osteoblast expansion and osteosarcoma formation (2015), PLoS Genet., 11, e1005160 .
[Li 2019] Li, Z.; Yin, S.; Sun, M.; Cheng, X.; Wei, J.; Gilbert, N.; Miao, J.; Cui, L.; Huang, Z.; Dai, X.; Jiang, L. DNA helicase RecQ1 regulates mutually exclusive expression of virulence genes in Plasmodium falciparum via heterochromatin alteration (2019), Proc. Natl. Acad. Sci. USA, 116, 3177-3182 .
[Rizvi 2016] Rizvi, I.; Choudhury, N.R.; Tuteja, N. Arabidopsis thaliana MCM3 single subunit of MCM2-7 complex functions as 3' to 5' DNA helicase (2016), Protoplasma, 253, 467-475 .
[Bokhari 2019] Bokhari, B.; Parvathaneni, S.; Sharma, S. Role of zinc-binding domains of RecQ helicases (2019), Helicases from All Domains of Life (Ed. Tuteja R.), 2019, 173-189 .
[Karow 1997b] Karow, J.K.; Chakraverty, R.K.; Hickson, I.D. The Blooms syndrome gene product is a 3'-5' DNA helicase (1997), J. Biol. Chem., 272, 30611-30614 .
[Capp 2009] Capp, C.; Wu, J.; Hsieh, T.S. Drosophila RecQ4 has a 3'-5' DNA helicase activity that is essential for viability (2009), J. Biol. Chem., 284, 30845-30852 .
[Takata 2013] Takata, K.; Reh, S.; Tomida, J.; Person, M.; Wood, R. Human DNA helicase HELQ participates in DNA interstrand crosslink tolerance with ATR and RAD51 paralogs (2013), Nat. Commun., 4, 2338 .
[Suntornthiticharoen 2006b] Suntornthiticharoen, P.; Petmitr, S.; Chavalitshewinkoon-Petmitr, P. Purification and characterization of a novel 3-5 DNA helicase from Plasmodium falciparum and its sensitivity to anthracycline antibiotics (2006), Parasitology, 133, 389-398 .
[Jung 2014] Jung, H.; Lee, J.; Choi, S.; Lee, H.; Ahn, B. Characterization of the Caenorhabditis elegans HIM-6/BLM helicase Unwinding recombination intermediates (2014), PLoS ONE, 9, e102402 .
[Georgescu 2017] Georgescu, R.; Yuan, Z.; Bai, L.; de Luna Almeida Santos, R.; Sun, J.; Zhang, D.; Yurieva, O.; Li, H.; ODonnell, M.E. Structure of eukaryotic CMG helicase at a replication fork and implications to replisome architecture and origin initiation (2017), Proc. Natl. Acad. Sci. USA, 114, E697-E706 .
[Chauhan 2017] Chauhan, M.; Tarique, M.; Tuteja, R. Plasmodium falciparum specific helicase 3 is nucleocytoplasmic protein and unwinds DNA duplex in 3' to 5' direction (2017), Sci. Rep., 7, 13146 .